A lipid-related gene of Rattus norvegicus (LIPID MAPS Proteome Database).

Summary: plays a role in regulation of insulin secretion; may inhibit phopsholipase A2 [RGD, Feb 2006]
Function: Calcium/phospholipid-binding protein which promotes membrane fusion and is involved in exocytosis. This protein regulates phospholipase A2 activity. It seems to bind from two to four calcium ions with high affinity.
Ptm: Phosphorylated by protein kinase C, epidermal growth factor receptor/kinase and TRPM7. Phosphorylation results in loss of the inhibitory activity (By similarity)
Similarity: Belongs to the annexin family
Similarity: Contains 4 annexin repeats
Subcellular Location: Nucleus . Cytoplasm {ECO:0000250}. Cell projection, cilium . Basolateral cell membrane . Note=Found in the cilium, nucleus and basolateral cell membrane of ciliated cells in the tracheal endothelium. Found in the cytoplasm of type II pneumocytes and alveolar macrophages
Subunit: Homodimer in placenta (20%); linked by transglutamylation. Interacts with DYSF (By similarity)
Reactome pathways: Class A/1 (Rhodopsin-like receptors); Formyl peptide receptors bind formyl peptides and many other ligands; G alpha (i) signalling events; G alpha (q) signalling events; Gastrin-CREB signalling pathway via PKC and MAPK; GPCR downstream signaling; GPCR ligand binding; Peptide ligand-binding receptors; Signaling by GPCR; Signal Transduction
GO function: annealing helicase activity (IMP); calcium-dependent phospholipid binding (TAS); calcium ion binding (IEA); double-stranded DNA-dependent ATPase activity (IMP); helicase activity (IMP); phospholipase A2 inhibitor activity (IDA); phospholipid binding (IDA); protein homodimerization activity (IDA); single-stranded DNA binding (IDA); structural molecule activity (IEA)
GO process: alpha-beta T cell differentiation (IEA); arachidonic acid secretion (IEA); ATP catabolic process (IMP); cell surface receptor signaling pathway (IDA); cellular response to glucocorticoid stimulus (IDA); cellular response to hydrogen peroxide (IMP); DNA duplex unwinding (IMP); DNA rewinding (IMP); DNA strand renaturation (IMP); endocrine pancreas development (IEP); estrous cycle phase (IEP); gliogenesis (IEP); hepatocyte differentiation (IEP); insulin secretion (IDA); keratinocyte differentiation (IEA); negative regulation of interleukin-8 secretion (IEA); negative regulation of phospholipase A2 activity (IDA); negative regulation of protein secretion (IMP); neutrophil clearance (IEA); peptide cross-linking (IEA); positive regulation of apoptotic process (IMP); positive regulation of G1/S transition of mitotic cell cycle (IEA); positive regulation of neutrophil apoptotic process (IEA); positive regulation of prostaglandin biosynthetic process (IMP); positive regulation of vesicle fusion (IEA); prolactin secretion (IMP); prostate gland development (IEP); regulation of cell proliferation (IEA); response to corticosteroid (IEP); response to drug (IEP); response to estradiol (IEP); response to glucocorticoid (IEP); response to hormone (IEP); response to interleukin-1 (IEP); response to organic cyclic compound (IEP); response to peptide hormone (IEP); response to X-ray (IEP)
GO component: cell surface (IEA); cilium (IEA); cornified envelope (IEA); cytoplasm (IDA); extracellular space (IDA); extracellular vesicular exosome (IEA); mast cell granule (IDA); mitochondrial membrane (IDA); nucleus (IDA); plasma membrane (IDA); protein complex (IDA); sarcolemma (IEA)
Domains: Annexin; Annexin repeat, conserved site; Annexin, type I; Annexin_repeat

Together, these records describe Anxa1, annexin A1 (Rattus norvegicus).